Reaction: NADH (MNXM10) + furan (MNXM54020) + O2 (MNXM735438) = Oxidized furan (MNXM168746) + NAD(+) (MNXM8) + H2O (WATER)
Not balanced or not checked.
Compounds:
- NADH (MNXM10; chebi:57945), C21H27N7O14P2, charge -2, SMILES NC(=O)C1=CN([C@@H]2O[C@H](COP(=O)([O-])OP(=O)([O-])OC[C@H]3O[C@@H](N4C=NC5=C4N=CN=C5N)[C@H](O)[C@@H]3O)[C@@H](O)[C@H]2O)C=CC1
- furan (MNXM54020; chebi:35559), C4H4O, charge 0, SMILES C1=COC=C1
- O2 (MNXM735438; chebi:15379), O2, charge 0, SMILES O=O
- Oxidized furan (MNXM168746; sabiorkM:21179)
- NAD(+) (MNXM8; chebi:57540), C21H26N7O14P2, charge -1, SMILES NC(=O)C1=CC=C[N+]([C@@H]2O[C@H](COP(=O)([O-])OP(=O)([O-])OC[C@H]3O[C@@H](N4C=NC5=C4N=CN=C5N)[C@H](O)[C@@H]3O)[C@@H](O)[C@H]2O)=C1
- H2O (WATER; mnx:WATER), H2O, charge 0, SMILES [H]O[H]

The same reaction in each source database:
- SABIO-RK: NADH + H+ + O2 + Furan = NAD+ + H2O + Oxidized furan

Names: methane monooxygenase (soluble)
EC numbers: 1.14.13.25 (methane monooxygenase (soluble))
Source identifiers: SABIO-RK 7106
MetaNetX MNXR133194
